MAZ (MYC associated zinc finger protein)
Homo sapiens, OmniPath curated transcription factor targets

Targets, with the resources that list them (10):
- CD4 (CD4 molecule): CollecTRI, DoRothEA, ExTRI, NTNU.Curated, TRRUST; PMID 7760814
- CLCNKA (chloride voltage-gated channel Ka): CollecTRI, DoRothEA, TRRUST; PMID 10982849, 11473619
- HRAS (HRas proto-oncogene, GTPase): CollecTRI, DoRothEA, ExTRI, TRRUST; PMID 21931711
- HTR1A (5-hydroxytryptamine receptor 1A): CollecTRI, DoRothEA, PAZAR, TFactS, TRRUST; PMID 8626793
- MMP1 (matrix metallopeptidase 1): CollecTRI, DoRothEA, ExTRI, IntAct, TRRUST; PMID 12528113, 16380175, 19028685
- MMP14 (matrix metallopeptidase 14): CollecTRI, DoRothEA, ExTRI, TRRUST; PMID 15528467
- MMP9 (matrix metallopeptidase 9): CollecTRI, DoRothEA, ExTRI, GOA, TRRUST; PMID 16148153, 25487955
- MYC (MYC proto-oncogene, bHLH transcription factor): CollecTRI, DoRothEA, DoRothEA-A, ExTRI, FANTOM4, NTNU.Curated, PAZAR; PMID 10383467, 10669750, 11527412, 1549358, 1567856, 21559684, 2721961, 7988563 and 3 more
- PTH1R (parathyroid hormone 1 receptor): CollecTRI, DoRothEA, ExTRI, ORegAnno, PAZAR; PMID 11116210, 14765995
- TSG101 (tumor susceptibility 101): CollecTRI, DoRothEA, TRRUST; PMID 21556761
